A human signalling or metabolic network element (an asterisk marks a variant)

[Definition]
MSH -> (MC3R,MC4R) -> GNAS -> ADCY

[Steps]
(1) MSH (POMC) activates (MC3R,MC4R).
(2) (MC3R,MC4R) activates GNAS.
(3) GNAS activates ADCY (ADCY1, ADCY2, ADCY3, ADCY4, ADCY5, ADCY6, ADCY7, ADCY8, ADCY9).

[Genes]
* POMC; proopiomelanocortin (GeneID 5443)
* MC3R; melanocortin 3 receptor (GeneID 4159)
* MC4R; melanocortin 4 receptor (GeneID 4160)
* GNAS; GNAS complex locus (GeneID 2778)
* ADCY1; adenylate cyclase 1 (GeneID 107)
* ADCY2; adenylate cyclase 2 (GeneID 108)
* ADCY3; adenylate cyclase 3 (GeneID 109)
* ADCY4; adenylate cyclase 4 (GeneID 196883)
* ADCY5; adenylate cyclase 5 (GeneID 111)
* ADCY6; adenylate cyclase 6 (GeneID 112)
* ADCY7; adenylate cyclase 7 (GeneID 113)
* ADCY8; adenylate cyclase 8 (GeneID 114)
* ADCY9; adenylate cyclase 9 (GeneID 115)

Name of this network: Melanocortin receptor signaling, MSH
KEGG network element N01913, Homo sapiens
Type: Reference

[Network maps]
* Neuroactive ligand signaling (nt06544)

[Pathways]
* Neuroactive ligand signaling (hsa04082)

[References]
* Cawley NX et al. 60 YEARS OF POMC: Biosynthesis, trafficking, and secretion of pro-opiomelanocortin-derived peptides. J Mol Endocrinol 56:T77-97 (2016) doi:10.1530/JME-15-0323
* Butler AA et al. A Life without Hunger: The Ups (and Downs) to Modulating Melanocortin-3 Receptor Signaling. Front Neurosci 11:128 (2017) doi:10.3389/fnins.2017.00128
* Caruso V et al. Synaptic changes induced by melanocortin signalling. Nat Rev Neurosci 15:98-110 (2014) doi:10.1038/nrn3657
